# CCL19 (MIP-3beta / Exodus-3)
Organism: Homo sapiens

Receptors in cell-cell communication lists:
CCR7 (C-C chemokine receptor type 7): listed by Kirouac 2010